Pathway figure: SUMOylation in representative cancer pathways
Paper: The post-translational modification, SUMOylation, and cancer (Review). Zhi-Jian Han, et al. Int J Oncol. 2018 Apr;52(4):1081-1094. PMC5843405, F3
Automatic matches of the figure's words to Homo sapiens gene names (unchecked): TNF, SMAD3, SMAD2, SMAD4, TGFBR1

Caption: The role of SUMOylation in representative cancer pathways. (a) SUMOylation in the NF-кB signaling pathway. SUMOylation and de-modification of NF-кB essential modifier (NEMO) proteins are observed both in the cytoplasm and nucleus at steps in this pathway. SUMOylation can positively or negatively regulate NF-кB activation. (b) SUMOylation in the JAK-STAT pathway. SUMOylation of STATs can inhibit phosphorylation and repress target gene expression activated by growth factors. (c) SUMOylation in the TGF-β pathway. SUMOylation exerts both promoting and suppressive effects on target gene expression through the regulation of SMADs.
